# ELFN1
Organism: Homo sapiens
Protein name: Protein ELFN1

Receptors in cell-cell communication lists:
FLT1 (Vascular endothelial growth factor receptor 1): listed by NicheNet v2